Curated chemical-gene interactions, Comparative Toxicogenomics Database (part 2 of 41)
Organism: Mus musculus

- Fcna, Fcrl2, Ffar2, Ffar4, Fgfbp3, Fgfr1, Fgl2, Fkbp5, Fkbp7, Flcn, Fmo1, Fn1, Folr2, Foxo1, Frmd4b, Frrs1, Fto, Fxr2, Fzd7, G6pdx, Gaa, Gabrr1, Gadd45a, Gadd45g, Galnt15, Gas2l1, Gbe1, Gclm, Gda, Gdap1, Gdpd5, Gfpt2, Gga2, Glb1, Glul, Gm2a, Gmpr2, Gnai1, Gnb1, Gpcpd1, Gpnmb, Gpr146, Gpt2, Gpx1, Gpx3, Gramd2b, Grb2, Grem2, Grn, Gsk3b, Gsta3, Gstt2, Gstz1, Gtf3c3, Gusb, Gys2, H2-Aa, H2-Ab1, H2-D1, H2-Eb1, H2-K1, H2-Q10, H3c14, H3c15, H4c9, H6pd, Hacd2, Hcar1, Hcar2, Hck, Hdac4, Hebp1, Heph, Hipk2, Hmox1, Hnmt, Hoxb4, Hoxc6, Hoxc9, Hp, Hpgd, Hps4, Hr, Hsd11b1, Hsd11b2, Hsd17b12, Hsd3b7, Hspa1l, Hspa4l, Htatip2, Htra4, Iah1, Id2, Ide, Idh1, Idh3b, Ier3, Ifi204, Ifi27, Ifi30, Ifi35, Ifih1, Ifitm3, Ifitm6, Ifnar2, Ifngr1, Il12a, Il1r1, Il1r2, Il1rl2, Impact, Inmt, Insig1, Ints3, Ip6k3, Irf2bp2, Irf4, Irf5, Irf8, Irgm2, Irx3, Isg20, Itga4, Itgam, Itgb2, Itpk1, Jph2, Katnal2, Kcnab1, Kcnb1, Kcnc4, Kcng4, Kcnj11, Kcnj12, Kctd20, Kdm8, Kdsr, Keap1, Klb, Klc2, Klf10, Klf15, Klf6, Klf9, Klhl2, Klhl21, Klhl26, Klhl30, Klhl40, Klhl8 (PMID 18042831)
- Klra12, Lamc2, Laptm5, Lcn2, Lcp1, Letmd1, Lgals12, Lgals3, Lgals3bp, Pirb, Lin54, Lipa, Lipe, Litaf, Tbx1, Lman2l, Lmf1, Lonrf1, Lox, Lpar6, Lpin1, Lrg1, Lrtm2, Ltc4s, Lum, Ly6a, Ly6e, Ly86, Ly96, Man1a, Man2a1, Map3k6, Mapkapk3, Mecr, Med24, Mef2a, Mef2d, Mertk, Mettl8, Mfng, Slc60a1, Mgl2, Mgll, Mgst1, Mgst2, Mmd, Mme, Mmp3, Mogat1, Mon1a, Mospd1, Mpdu1, Mpeg1, Mpp1, Mrap, Mrc1, Ms4a4d, Ms4a6b, Ms4a6c, Ms4a6d, Ms4a7, Msrb1, Mt1, Mt2, Mtap, Mtarc1, Mup5, Mybph, Mylip, Mylk2, Myo18b, Myo1e, Myo5a, Naaa, Nadk, Napb, Nat8l, Nav1, Ncf1, Nckap1l, Ncln, Nedd4l, Negr1, Nelfe, Net1, Nf2, Nfil3, Nfkbiz, Ninj1, Nmb, Nnmt, Noct, Nos1, Nox4, Npc1, Npc2, Npdc1, Npl, Nr1d1, Nr1h2, Nrg4, Nrros, Nt5c, Nudt18, Nudt4, Nudt5, Oasl2, Ocrl, Opn3, Orm1, Ormdl2, Ormdl3, Osgin1, Osmr, Otop1, P2rx4, P2ry6, P4ha1, P4ha2, Pank3, Pappa2, Parp3, Pcca, Pck1, Pcolce2, Pcx, Pdcd6ip, Pde1a, Pdgfc, Pdia6, Pdk4, Pdzd11, Peg3, Penk, Pepd, Pex13, Pex16, Pf4, Pfkfb3, Pfkl, Pfkp, Pgd, Pgrmc1, Pigm, Pigs, Pim1, Pim3, Pip4p1, Pir, Pitpnm1, Pkn1 (PMID 18042831)
- Pla1a, Pla2g15, Pla2g4c, Pla2g6, Plac8, Plcb4, Plcd3, Plek, Plekha2, Plin2, Plin4, Plod3, Plpp6, Pmepa1, Pmm1, Pmvk, Pnpla2, Pnpla7, Pnrc1, Polk, Pon3, Por, Postn, Ppa1, Pparg, Ppm1m, Ppp1r15a, Ppp1r15b, Ppp1r3b, Ppp2r1b, Prelp, Prkab2, Prkar2b, Prkca, Prkcd, Prkra, Procr, Prodh, Prpf40b, Prune1, Psat1, Psip1, Psmb8, Psme4, Ptger3, Ptgr1, Pth1r, Ptpn18, Ptprc, Ptx3, Pycr1, Pygb, Pygl, Rab29, Rab30, Rab34, Rab40b, Rab8b, Rai14, Ranbp10, Rarres2, Rasa3, Rbl2, Rbp4, Rbp7, Rbpms2, Reck, Rel, Retn, Retnla, Rgs10, Rgs19, Rgs2, Rhbdf2, Rhou, Riok1, Rmnd5a, Rnase4, Rnf135, Rnf149, Rnf19b, Rora, Rpe, S100a10, S100a13, S100a9, Samd8, Sapcd1, Scd1, Scd2, Scfd1, Schip1, Scn10a, Selplg, Sema4a, Serpina3c, Serpina3k, Serpina3n, Serpinb1a, Serpinh1, Sesn1, Setd7, Sf1, Sfrp2, Sfxn1, Sfxn5, Sgk1, Sgpl1, Sh2b2, Sh3bgrl, Sh3bgrl3, Sh3glb2, Sh3kbp1, Shisa5, Sigmar1, Sik2, Skap2, Slc10a3, Slc10a6, Slc11a1, Slc15a4, Slc16a3, Slc1a3, Slc1a5, Slc22a3, Slc22a4, Slc24a3, Slc25a1, Slc25a10, Slc25a35, Slc25a44, Slc25a5, Slc36a2, Slc39a14, Slc3a2, Slc43a1, Slc7a10, Slc7a2, Slc7a8, Slc8a3, Slc8b1, Slco2b1, Slit3, Smad3, Smarca1, Smoc1, Smox, Sms, Smyd3, Sned1 (PMID 18042831)
- Snupn, Snx10, Sod3, Sorbs3, Sort1, Sowahc, Spata2, Spg21, Srpx, Srxn1, Ssr2, St13, St3gal1, St3gal2, St3gal4, St6galnac5, Stab2, Stbd1, Steap4, Stip1, Stk11ip, Stk17b, Stk3, Stk40, Sucnr1, Sulf2, Sult1a1, Supt3, Svep1, Sycp3, Tab3, Taf7, Taldo1, Tapbp, Tasp1, Tbc1d13, Tbp, Tbx15, Tcn2, Tcp11l2, Tgfbi, Tgif1, Tgoln1, Thoc3, Thrsp, Tiam1, Tinag, Tkt, Tlcd1, Tlr4, Tmcc1, Tmcc3, Tmco6, Tmed5, Tmem100, Tmem106a, Tmem140, Tmem176a, Tmem176b, Tmem33, Tmem37, Tmem43, Tmem45b, Tmem52, Tmem53, Tmem9, Tmem97, Tnfaip8, Tnfrsf19, Tnfrsf1a, Tnfsf10, Top1mt, Tph1, TPTE2, Tpx2, Trarg1, Trf, Trp53inp1, Tsc22d3, Tspan12, Tspan4, Tspo, Ttll1, Ttll12, Tubb6, Tubgcp3, Twf1, Twist1, Tyrobp, Ubc, Ube4a, Ucp1, Ucp2, Ucp3, Ugt1a1, Ugt1a10, Ugt1a2, Ugt1a5, Ugt1a6a, Ugt1a6b, Ugt1a7c, Ugt1a9, Ulk1, Unc119, Unc45b, Unc93b1, Usp18, Vamp5, Vcl, Vegfd, Vldlr, Vnn1, Vnn3, Wbp1l, Wbp2, Wdr3, Dcaf10, Xbp1, Xdh, Lyve1, Yipf1, Ywhab, Zbtb16, Zfand5, Zfhx3, Zfhx4, Zfp180, Zfp280d, Rnf114, Zfp335, Zfp385b, Zfp579, Zfr, Zfyve1, Zfyve26, Zrsr2-ps1 (PMID 18042831)
- A1cf, A4galt, Aadat, Abcb11, Abcb4, Abcd2, Abcf1, Abtb2, Acox2, Acp4, Acrbp, Acss3, Acta1, Mapda, Adgrg3, Adgrg7, Adig, Adm, Adprhl1, Aebp1, Aff1, Agbl3, Ahsg, Airn, Akr1c18, Akr1c20, Aldh1a2, Aldh3b3, Alg14, Ambp, Ammecr1, Amph, Ang3, Angptl7, Anxa13, Aox3, Ap1b1, Ap3b2, Ap3s2, Ap5s1, Aph1b, Apoa1, Apod, Apol7a, Apol7b, Appbp2, Arf2, Arfip2, Arg1, Arhgap22, Arhgap39, Arhgap8, Arid2, Arxes2, Asb11, Asb17, Asb6, Atf5, Atg12, Atl3, Atp13a3, Atp1a4, Atp2b2, Atp9b, Atxn1, B4galt3, Bcl9, Bcr, Bdh1, Bfsp1, Bhlhe23, Bmpr1b, Bricd5, Capstert, C4b, C4bp, Calb1, Camk1d, Camsap1, Capn8, Ca3, Carmil1, Cars1, Cbr3, Cbx5, Ccbe1, Ccdc127, Ccdc15, Ccdc162, Ccdc163, Ccdc170, Ccdc28b, Ccl24, Ccn5, Ccn6, Ccng2, Cd1d2, Cd248, Cd72, Cdh18, Cdhr4, Cdk20, Cdkl3, Cela2a, Celf4, Cenpp, Cep85, Cers5, Ces1a, Cfap144, Cfap251, Cfap54, Cfap69, Cfap73, Chadl, Chchd5, Chd2, Chrdl2, Chrm1, Chrna7, Cimip2b, Ciz1, Clcn5, Cldn22, Cldn7, Clec12b, Clec4f, Clec4g, Cmtm7, Cmtm8, Cntnap5a, Cntrl, Col16a1, Col7a1, Colec10, Comtd1, Cpe, Cpne4, Cpsf4, Cpxm2, Cpz, Creb3l3, Crispld2, Crp, Crtc2, Cryba1, Cryl1, Csf3r, Csnk1g1, Csnk1g3 (PMID 25016146)
- Cspp1, Csrp3, Cstad, Ctcflos, Ctdspl2, Cxadr, Cxcr1, Cxcr2, Cygb, Cyp21a1, Cyp26b1, Cyp2a22, Cyp2b9, Cyp2c54, Cyp2d10, Cyp2s1, Cyp3a25, Cyp3a41b, Cyp3a59, Cypt4, Cysltr2, D5Ertd579e, Dad1, Dagla, Dapl1, Dcaf17, Dclk1, Dcn, Dcp2, Dctn1, Ddx31, Ddx39b, Ddx6, Defb19, Defb28, Defb42, Dgkb, Dhtkd1, Dhx9, Dip2b, Dleu2, Dmkn, Dmwd, Dnah17, Dnah7b, Dnajb1, Dnajb8, Dnajc10, Dnajc5, Dnase1l2, Dnase2b, Drd4, Dsg1b, Dtx4, Dus1l, Dus2, Eef1akmt3, Egfem1, Ehd2, Eif2b2, Elk4, Elp4, Emx2os, Eqtn, Ercc6l2, Esyt1, Etfbkmt, Etnk2, Eva1b, F10, F7, F9, Fabp12, Fam120c, Fam13c, Fam149a, Fam180a, Fam220a, Fam228a, Fam47e, Fam53b, Fam81b, Sack1g, Fam89a, Fan1, Far1, Farp1, Fastk, Fcsk, Fetub, Fgd1, Fgf12, Fgf21, Fgf5, Fhl2, Fhod3, Flna, Fmn2, Fndc5, Foxe3, Foxi1, Foxp2, Fpr1, Frmpd1, Fxyd6, G2e3, Gabbr2, Gabpb2, Gabre, Gadd45gip1, Galnt12, Galnt6, Garin1a, Gas2, Gcg, Gcgr, Gckr, Gclc, Gdf1, Gdf2, Gga3, Gigyf2, Gimd1, Gk5, Gldc, Gls, Glt8d2, Gngt1, Gpd1l, Gpr176, Gprc5c, Grem1, Gsdme, Gstm1, Gtf2h1, H2ac6, H2ac8, H2ax, H2bc3, H3c1, H3c13, H4c11, H4c12, H4c14, H4c16, H4c4, Hap1, Hapln4, Haspin, Hbb-y (PMID 25016146)
- Hc, Hdc, Hdgfl1, Heyl, Hhatl, Hhipl2, Hipk1, Hjv, Hkdc1, Hmx2, Hnrnpa0, Hoxaas3, Hpse2, Hpx, Hras, Hsd3b2, Hsf2bp, Hsf5, Hspb7, Htra1, Htt, Hykk, Ifi27l2b, Ifnk, Ift46, Igf2bp1, Igfbp3, Iglon5, Igsf9, Ikzf2, Il17rb, Il1a, Il1rn, Il5ra, Inhbb, Inpp4a, Inpp5f, Insc, Insl5, Insm2, Iqsec1, Itga10, Itga11, Itgb6, Itgb8, Itih3, Itih4, Itprip, Jam2, Kansl1, Katnal1, Katnb1, Kazn, Kbtbd11, Kbtbd12, Kcna2, Kcnmb4, Kctd15, Kctd21, Kel, Kif2b, Kif5a, Klhl11, Klhl31, Klk1b16, Klk1b26, Kmt5c, Kri1, Krt6b, Kyat3, Lasp1, Lbp, Lce1b, Lcn10, Ldoc1, Leap2, Lepr, Lgals4, Lgi4, Lims2, Lingo4, Lmbrd2, Loricrin, Lrit2, Lrp2, Lrp6, Lrrc39, Lrrk1, Lrtm1, Lsm4, Ly6g6e, Map3k4, Map3k7, Mapk1, Mapk8ip3, Mas1, Masp2, Mast2, Mbtps2, Mc2r, Mdfic, Med16, Meig1, Mesp1, Mgat4a, Mia2, Mid2, Mif4gd, Mirt1, Mkks, Mllt10, Mmp19, Mmp27, Mmrn2, Uqcc2, Mplkip, Mpp4, Mrpl20, Mrtfb, Ms4a4a, Ms4a8a, Mst1, Mt4, Mthfr, Mthfsd, Mtif2, Mturn, Mtx3, Muc16, Muc20, Mug1, Mug2, Mup17, Mup18, Mup19, Mup20, Mup3, Mup6, Mup9, Myh8, Myl1, Mylk3, Myo1h, Myoz3, Mzf1, Napa, Natd1, Nck2, Nckap5, Neb (PMID 25016146)
- Necab1, Nefl, Nefm, Nemp1, Nf1, Nhlrc4, Nhs, Nkx1-1, Nlgn3, Nlrp5, Nlrp5-ps, Nme6, Nog, Nop56, Nox1, Noxred1, Nr0b1, Nr1h5, Nr3c2, Nr5a2, Nr6a1, Nrg1, Nrn1, Nrxn1, Nsd2, Nsmaf, Ntn3, Ntsr2, Nudt13, Nudt3, Nxpe3, Obp2a, Odad3, Omd, Or10am5, Or11g1, Or12d17, Or1a1, Or1b1, Or2a54, Or2d3b, Or2h2c, Or2t48, Or2z8, Or4f53, Or51aa2, Or51q1c, Or52ae7, Or52p2, Or56a3b, Or56b6, Or5aq1, Or5b118, Or5d42-ps1, Or8b56, Orm2, Orm3, Osbpl5, Otc, Otub2, Pacsin1, Padi4, Pals2, Parp11, Patj, Pbrm1, Pcdh15, Pcdhb1, Pcdhb22, Pcgf5, Pcyt1a, Pde5a, Pde6c, Pde7b, Pdrg1, Pdzd2, Pdzk1ip1, Pfas, Pgs1, Phc2, Phgdh, Phlpp2, Pigz, Pikfyve, Pip, Pkd2l2, Pla2g1b, Pla2g2e, Pla2g3, Plcl1, Plcxd3, Plekhg2, Plg, Pnpla5, Polr2h, Pot1a, Ppic, Ppp1r14d, Ppp1r26, Ppp1r3g, Prag1, Prg4, Prim2, Prkar1a, Proz, Prpf4b, Prr16, Prrx2, Prss1, Prss42, Prss57, Psd3, Psma7, Ptf1a, Ptgfr, Ptk2, Ptk6, Ptpn13, Ptprd, Pura, Pwwp3a, Qser1, R74862, Rap1gds1, Rasal2, Rbck1, Rbfox1, Rbm15b, Rbm3os, Rbm4, Rbmy, Rc3h1, Rcor1, Reep3, Retnlg, Rfx3, Rfx4, Rhbdf1, Rhox1, Rhox6, Rlf, Rln1, Rmdn2, Rnaseh2a, Rnf138rt1, Rnf183, Rnf25, Rnpc3, Romo1, Rprml (PMID 25016146)
- Rps18, Rps27a, Rsad1, Rspo1, Rtl4, Rttn, Runx1, S100a8, Samd5, Sctr, Sdad1, Sdcbp, Sdk1, Sdr9c7, Sds, Sdsl, Sebox, Sec61g, Sema5b, Serpina3m, Serpina5, Serpina7, Serpinc1, Serpine1, Serpinf1, Serping1, Setd3, Sfpq, Sftpa1, Sfxn2, Sgcb, Sgsm1, Sh2d4b, Sh3gl2, Shroom4, SIGLEC5, Sike1, Skic3, Skint4, Slc10a5, Slc16a14, Slc16a7, Slc17a2, Slc18a2, Slc1a2, Slc22a7, Slc25a3, Slc25a36, Slc2a12, Slc30a10, Slc34a3, Slc35f2, Slc39a13, Slc47a2, Slc49a4, Slc5a3, Slc7a15, Slc7a4, Slc8a1, Slc9a4, Slc9a6, Slc9a7, Slc9a8, Slco1a1, Slco1b2, Slitrk6, Smarca5-ps, Smc1b, Smco3, Smco4, Smim10l2a, Smim3, Snap23, Sntb2, Snx6, Socs4, Sp3os, Sparc, Spata21, Spats2, Spem1, Sphk1, Spink5, Spock2, Spon2, Sprr2g, Srrm2, Srrm4, Sry, St8sia3, Stac3, Steap2, Stil, Stim1, Stk32a, Stxbp2, Stxbp5l, Sult2a2, Sult2a6, Sult2a-ps2, Svil, Svop, Syce3, Syn3, Tagln, Tas2r137, Tbata, Tbc1d2, Tbck, Tcf15, Tcf23, Tdrp, Tectb, Tekt1, Tekt2, Tent5c, Tex12, Tex264, Tff3, Tgfbr1, Tgfbr2, Tgm6, Thap6, Thbd, Themis, Thoc2, Ticrr, Timd2, Timd4, Timeless, Timp1, Tlcd5, Tmc7, Tmco4, Tmem178b, Tmem245, Tmem47, Tmem74b, Tmem87a, Tmf1, Tmprss11b, Tmprss6, Tmprss9, Tnfrsf25, Tnp1, Tnpo1, Tns1, Togaram1, Tpm1, Tprkb (PMID 25016146)
- Tpst2, Traf2, Traf6, Tram2, Trank1, Trappc1, Trappc8, Trhde, Trim47, Trim55, Trim72, Triml2, Trmt10a, Tsc22d4, Tsga10, Tspan1, Tspan13, Ttll7, Ttpa, Ttpal, Tubgcp6, Twist2, Txndc2, Ubap2, Ube2e3, Ube2g2, Ube2k, Ube2q1, Ucn3, Ugt2b1, Ugt2b35, Unc5c, Uox, Upp1, Urah, Usp31, Usp36, Uty, Vcan, Vmn1r211, Vmn2r-ps54, Vpreb1a, Vps13b, Vsig4, Vwa3b, Wbp1, Wbscr25, Wfdc12, Wfdc16, Wfdc18, Wfdc21, Wnk1, Wnk2, Wnt10a, Wrap73, Wscd2, Wwp2, Xlr3b, Xpr1, Yars1, Yjefn3, Zbed6, Zbtb1, Zbtb37, Zbtb40, Zbtb44, Zbtb5, Zbtb6, Zc3h3, Zc4h2, Zdhhc21, Zdhhc22, Zfp169, Zfp292, Zfp459, Zfp473, Zfp503, Zfp511, Zfp52, Zfp597, Zfp606, Zfp697, Zfp740, Zfp945, Zfp971, Zfpm1, Zfpm2, Zfyve9, Zmym2, Znf41-ps, Zpbp, Zyg11a (PMID 25016146)
- Abca8a, Abhd8, Ackr4, Acmsd, Acp3, Acsl6, Acvr2b, Coq8a, Adcy1, Adcyap1r1, Adgrf1, Adprh, Adra1b, Afg2b, Agtr1a, Akr1d1, Alkbh7, Ank3, Ankrd23, Ankrd33b, Apcs, Apol9b, Aqp8, Arhgef10l, Arhgef16, Asap2, Ass1, Atf4, Atp5mc1, Bambi, Bmf, Bmp6, Bok, Cabyr, Cadm4, Casp3, Cbx7, Cdh1, Cdpf1, Cela1, Cenpm, Chic1, Chka, Chrna4, Cib3, Clcn6, Cldn1, Cldn14, Cnnm4, Cnp, Cry1, Crybb3, Cspg5, Ctsl, Cyp2c67, Cyp2c68, Cyp2c70, Cyp4f14, Dancr, Dclk3, Dlgap1, Dnajc12, Dnmt3b, Dusp4, Elovl2, Emp2, Endog, Enpp3, Fabp5, Fam222a, Fmn1, Fras1, Fst, G6pc1, Galc, Gask1a, Gca, Gcat, Gcnt4, Gfod1, Gja10, Glra3, Gpam, Gpx6, Gramd4, Gria3, Grid1, Grk5, Grm8, Gstp1, H2-Q2, H2-Q6, H2-Q7, Hes6, Hhex, Hmgcs1, Id3, Ifi47, Ikzf4, Il11ra1, Il1b, Inhba, Irf6, Irf7, Irx1, Itih5, Izumo4, Kcp, Lama3, Lbr, Llgl2, Lmntd2, Lonrf3, Loxl4, Mafb, Mblac2, Meg3, Mep1b, Micu3, Mir17hg, Mir1949, Mn1, Moxd1, Mr1, Mup21, Mvk, Nat8, Nat8f1, Nfe2, Npas2, Nr2f6, Oasl1, Ocln, P2ry4, Paxx, Pcdh20, Pdcd4, Phldb3, Pkdcc, Plekhd1, Plk5, Plxnb1, Pnp, Pnpla3, Porcn, Ppp1r14a, Prdx4, Prss8, Prxl2b, Psd (PMID 30120929)
- Psen2, Pstpip2, Pxdc1, Rab11fip4, Ralgps1, Rasgef1b, Rdh16f2, Rfxank, Rian, Rims4, Rnd1, Ropn1l, Rpl22l1, Sarm1, Scand1, Scap, Septin5, Serpina1a, Serpina1c, Serpina1d, Serpina9, Skil, Slc10a1, Slc19a2, Slc22a28, Slc25a25, Slc46a3, Slco1a4, Smim1, Smim22, Snhg1, Snhg4, Snora21, Snora3, Snora47, Snora64, Snora70, Snora73b, Snora74a, Snora78, Snord118, Snord13, Snord17, Snord22, Srebf2, Srgap3, Srms, Sspo, Sytl5, Tarbp1, Tbc1d30, Terc, Tiam2, Tk1, Tmeff2, Tmem120b, Tmem218, Tmem238, Tnfaip8l3, Tnik, Tpst1, Traf3ip2, Tspyl4, Tstd1, Urad, Vmn2r-ps111, Wsb1, Ypel2, Zbtb21, Zfand4, Zfp771, Zmiz1os1 (PMID 30120929)
- Agl, Aldoa, Alkbh1, Atp5me, Ccl27a, Ccl5, Csf1, Ddx27, Dhcr7, Eno1, Fads1, Fbxw7, Fem1a, Gapdh, Gpi1, H2-DMa, Hk2, Inpp5d, Irf9, Ldha, Ldlr, Lrpap1, Lss, Ltb, Mir16-2, Mvd, Ndufb11, Ndufb9, Ndufs8, Nfkb1, Pdha1, Pdhb, Pdk1, Pik3cd, Pkm, Pold2, Polr2j, Ptges, Ptges2, Rfc2, Rfng, Rnf185, Rp9, Rpf2, Rpia, Rpl10, Rpl12, Rpl17, Rpl18, Rpl27, Rpl28, Rpl41, Rplp2, Rps10, Rps15, Rps28, Rps8, Rpsa, Rxrb, Samhd1, Septin6, Sgta, Slc2a1, Slc2a4, Slc2a8, Sorl1, Strn4, Tgif2, Tomm20, Tsen2, Tspan5, Was, Wdr7, Zdhhc7 (PMID 19030233)
- Aatk, Afmid, Alas2, Avpr1a, C8b, Cav1, Ces1b, Ces1e, Ces3b, Cfhr1, Cps1, Cth, Cyp1a2, Cyp2b10, Cyp2c55, Cyp4a14, Cyp8b1, Dct, Elovl3, Etnppl, Gls2, Gnat1, Gnmt, Gstp2, Gstt3, Hacl1, Hal, Hsd17b7, Hsd3b5, Igfbp2, Kyat1, Mcm10, Mir1948, Mmab, Mup4, Nudt7, Paox, Plekhb1, Ppp1r3c, Qdpr, Raet1b, Rdh11, Sc5d, Scnn1a, Selenbp2, Serpina1e, Serpina4-ps1, Slc17a8, Slco2a1, Stard4, Susd4, Tlcd2, Tm7sf2, Tmem254, Ttc39c, Ugt2a3, Zap70 (PMID 22609946)
- Acvrl1, Atf3, Cd200r2, Cd244a, Cdk14, Ciart, Cldn8, Col8a1, Csrnp1, Cul9, Cyp2u1, Dusp1, Dusp5, Egr1, Egr2, Egr3, Fos, Fosb, Fosl1, Gabrd, Garin4, Gsto2, Hbegf, Hoxd12, Hsbp1l1, Id1, Ier2, Itln1, Junb, Jund, Klf2, Lama5, Lpcat1, Mapk12, Minar1, Mir1190, Mir23a, Mir24-2, Mptx1, Nos2, Nr4a1, Nr4a2, Nr4a3, Nynrin, Plk3, Rasd1, Rnf39, Rprm, Rps27, Sec31b, Sik1, Slc20a1, Smad6, Snord55, Tamalin, Thbs1, Utp14b (PMID 29346762)
- B3galnt2, B3galt6, B3gat1, B3gat2, B4galnt1, B4galnt3, B4galnt4, B4galt4, Chsy3, Dpy19l2, Dpy19l3, Dpy19l4, Extl1, Fuca2, Fut1, Fut2, Fut4, Galnt11, Galnt14, Galnt18, Galnt3, Galnt7, Galntl5, Galntl6, Gcnt1, Gcnt3, Hexb, Man1a2, Man1b1, Man1c1, Man2b1, Manba, Mgat3, Mogs, Neu1, Neu2, Neu3, Piga, Pigb, Pigv, Prkcsh, Fut2b, St3gal6, St6gal1, St6galnac2, St8sia5, St8sia6, Uggt1 (PMID 28031460)
- Agxt, Aldoc, Apom, C2, Cd68, Csad, Cyp2a4, Cyp2c40, Cyp3a16, Cyp51, Cyp7b1, Dbp, Dbt, Ebp, Egfr, Fdft1, Fdps, Gch1, Gnb2, Gne, Gpld1, Hnrnpm, Idi1, Igf1, Itih2, Keg1, Lifr, Msmo1, Nsdhl, Pltp, Rps16, Selenbp1, Slc38a4, Spin1, Sqle, Tdo2, Ugdh, Ugt2b5 (PMID 15238619)
- Abca1, Abcg5, Abcg8, Akr1c14, Bco1, Cryz, Cyp2c29, Fgf15, Gas6, Gsn, Guca2a, Hlf, Igfbp4, Il18, Ltbp3, Mbl2, Pcsk9, Ppard, Prss23, Rab37, Reg1, Reg3a, Reg3d, Reg3g, Reg4, Rsad2, Scarb1, Smpdl3a, Smpdl3b, Vwa1 (PMID 18457598)
- Efna3, Efnb2, Mir129b, Mir144, Mir3078, Mir30e, Mir344c, Mir350, Mir451a, Mir455, Mir511, Mir541, Mir547, Mir6385, Mir690, Mir6909, Mir6950, Mir6952, Mir6956, Mir6990, Mir7083, Mir7687, Mir883b, Sema4b, Sema6d, Sema7a (PMID 29844565)
- Apaf1, Arc, Arhgef26, Arl4d, Capn10, Fbxo30, Fndc3b, Gnb5, Hgf, Hoxc4, Mnt, Ngly1, Sox11, Umps (PMID 18503570)
- Atg16l2, Atg3, Atg4c, Atg5, Atg7, Atg9a, Gabarapl1, Wipi1 (PMID 30097599)
- Dlk1, Fgf2, Hes1, Irs2, Klf4, Nr0b2, Rb1, Tcf7l2 (PMID 29197120)
- Acadl, Becn1, Hmgcs2, Lamp1, Mcoln1, Sqstm1, Tfeb (PMID 35755273)
- Acrv1, Dmc1, Hormad1, Izumo3, Meioc, Smc3, Stra8 (PMID 36084736)
- Cycs, Ogdh, Pdp1, Pfkm, Pgam1, Pgk1, Sdhb (PMID 35679966)
- Acsl1, Adipoq, Cd36, Fabp4, Lpl, Slc27a1 (PMID 12554792)
- Apoa4, Cyp2d11, Ifng, Myc, Slc2a5, Socs3 (PMID 32780721)
- mt-Co1, Cox4i1, Ctsa, Dio2, Mfn2 (PMID 29650965)
- Akt1, Atp2a2, Bcl2, Dio1 (PMID 27260466)
- Cyp26a1, Gsta4, Jun, Socs2 (PMID 28283972)
- Esrra, Ppara, Ppargc1a, Ppargc1b (PMID 17456854)
- Abcb1a, Abcb1b, Abcc2 (PMID 39426530)
- Acacb, G6pc3, Lipc (PMID 20110567)
- Bdnf, Chat, Ntrk2 (PMID 35863473)
- Cox7a1, Cox8b, Il4 (PMID 23409006)
- Cs, Nrf1, Tfam (PMID 26847930)
- Cyp2c50, Fnta, Pon1 (PMID 22447684)
- Foxo3, Irs1, Mir21a (PMID 23954404)
- Hmgcr, Nqo1, Sult1e1 (PMID 23756648)
- Il13, Il33, Il5 (PMID 35509122)
- Mir210, Mir378a, Pten (PMID 26548909)
- Abcc4, Cyp1a1 (PMID 29382564)
- Abhd11, Abhd5 (PMID 17215164)
- Acadm, Cpt1a (PMID 18367378)
- Ccn2, Mttp (PMID 28673684)
- Cpt1b, Srebf1 (PMID 24959901)
- Nr1h3, Nr1h4 (PMID 27311796)
- Plin1, Sirt1 (PMID 24025686)
- Abcg1 (PMID 34902249)
- Acaca (PMID 25541407)
- Acox1 (PMID 22198281)
- Bnip3 (PMID 30302732)
- Cat (PMID 27370414)
- Cpt2 (PMID 23618531)
- Cyp3a11 (PMID 29097212)
- Cyp4a12a (PMID 32979393)
- Cyp7a1 (PMID 18292748)
- Ezh2 (PMID 36828244)
- Fabp3 (PMID 29414781)
- Fads2 (PMID 31408376)
- Hnf1b (PMID 32623698)
- Il10 (PMID 20412841)
- Insr (PMID 26519255)
- Mfn1 (PMID 36566969)
- Mir10a (PMID 27292126)
- Nfe2l2 (PMID 24812660)
- Nos3 (PMID 25724490)
- Nphs2 (PMID 24508291)
- Pik3r1 (PMID 24398136)
- Pklr (PMID 27713108)
- Pomc (PMID 27071101)
- Prdm16 (PMID 30597221)
- Prdx3 (PMID 34678374)
- Prkci (PMID 30468867)
- Scd1 (PMID 29523931)
- Sesn2 (PMID 23651738)
- Sod1 (PMID 26634892)
- Stat6 (PMID 30910812)
- Tjp1 (PMID 33982526)
- Vegfa (PMID 23390531)

The compound affects the expression of mRNA:
- Aacs, Abca8b, Abcb1a, Abcc3, Abcc4, Abcg5, Abcg8, Acad10, Acly, Acot1, Acot10, Acot11, Acss2, Adamdec1, Adgrv1, Akr1b8, Akr1c19, Akr1d1, Aldh1b1, Aldh3a2, Aldoc, Anxa2, Aox1, Arsg, Asns, B3galt1, Banf1, Bche, Bcl6, Bhlha15, Birc2, Btg2, Cadps2, Camk1d, Capg, Ca14, Ca3, Cav1, Ccl6, Ccl9, Ccnb2, Cd207, Cd84, Cdc20, Cdk1, Cdkn1a, Cdkn2c, Cela1, Ces1g, Ces1e, Cfd, Cfl1, Chac1, Chil3, Cidec, Cirbp, Cish, Ckap2, Cks1b, Cldn1, Clec2h, Clec4a3, Clec4n, Clec7a, Cnmd, Cobl, Col6a1, Cpap, Cpne8, Cpsf6, Crat, Creld2, Crem, Cry1, Csad, Csrp3, Cyb561, Cyb5r1, Cyp17a1, Cyp2b10, Cyp2c29, Cyp2c37, Cyp2c55, Cyp2j9, Cyp39a1, Cyp4a14, Cyp51, Cyp8b1, Daglb, Dapk1, Dbf4, Ddit3, Dhcr7, Dhx58, Dio1, Dkk4, Dnajb9, Dnajc12, Dusp6, E2f8, Efna1, Eif4e3, Elovl2, Elovl3, Elovl5, Elovl6, Elp3, Ephx1, Ethe1, Etnppl, Fabp2, Fabp7, Fads2, Fasn, Fcgr1, Fcgr4, Fgf1, Fkbp5, Fos, Foxa1, Foxo1, Foxq1, Frmd4b, G0s2, Gbp6, Gda, Gm2a, Gna14, Golm1, Gpc1, Gpx3, Gpx7, Grpel2, Gsta4, Gstm1, Gstm2, Gstm3, Gstm4, Gstm6, Gstt3, H3c14, H3c15, Heatr1, Hmgcr, Hmox1, Hsd17b6, Hsd17b7, Hsd3b2, Hspb6, Icam1 (PMID 19680557)
- Ifi44, Ifi47, Ifrd1, Ift70b, Igfbp1, Ikbke, Il13ra1, Il1r1, Il1rn, Inmt, Insc, Insig1, Invs, Itgb2, Iws1, Kdm5b, Kif20a, Klb, Krt23, Lbp, Lcn2, Lgals3, Lifr, Lin7a, Lipg, Litaf, Lrg1, Lum, Ly6a, Ly86, Lyrm2, Manf, Marco, Marveld2, Mcm6, Meg3, Mfge8, Mfsd2a, Mgst3, Mief2, Mme, Mmp12, Mmp13, Moxd1, Mpeg1, Ms4a6d, Ms4a7, Mt2, Mterf2, Mvk, Nabp1, Nat8, Ncapg2, Nfic, Ngef, Nme6, Nnmt, Npr2, Nqo1, Nr2c1, Nr4a1, Nrg4, Nsdhl, Nucb2, Oasl1, Obp2a, Olig1, Omd, Or4c105, Or5b121, Orm2, Orm3, Osgin1, Osmr, Papss2, Paqr9, Pbk, Pcsk9, Pgm3, Piga, Pir, Pla2g12a, Pla2g7, Plac8, Plek, Plk3, Pltp, Pmvk, Pparg, Ppp1r3b, Ppp1r3g, Prkd3, Prom1, Prpf19, Prss8, Prtn3, Psmb9, Ptgds, Pvr, Rbbp8, Rbm43, Rbp1, Rcan2, Rcbtb2, Rdh11, Rfx4, Rgs2, Rhobtb1, Rhod, Rnd3, Rnf24, Robo1, Ropn1l, Rorc, Rpap3, Rrn3, S100a8, S100a9, S1pr5, Saa4, Samd9l, Sbk1, Scara3, Scara5, Scd1, Sdf2l1, Serpina12, Serpina3n, Serpina4-ps1, Serpinb1a, Serpine2, Sgf29, Slc13a3, Slc17a3, Slc17a4, Slc25a25, Slc25a30, Slc25a45, Slc25a51, Slc35g1, Slc39a4, Slc3a1, Slc3a2, Slc41a2, Slc43a1, Slc45a3, Slco1a4, Smc2, Smoc2, Snap29, Sntg2 (PMID 19680557)
- Snx10, Socs3, Sparcl1, Spart, Spp1, Sqle, Srebf1, Steap4, Sucnr1, Syvn1, Tbx3, Tfb1m, Tfrc, Tha1, Thrsp, Tm7sf2, Tmem106b, Tmem51, Tmem86a, Tmem97, Tnfaip8l1, Tnfrsf12a, Tnfrsf19, Tnfsf12, Tstd1, Ttc27, Ubd, Ugdh, Ugt2b37, Unc13b, Vcam1, Vnn1, Wfdc2, Zbp1, Zc3h15, Zfpm1, Zrsr2, Zrsr2-ps1 (PMID 19680557)
- Apoa4, Cd36, Cidea, Cyp2a4, Cyp2a5, Cyp2b9, Fgl1, Gsta1, Gsta2, Hba-a1, Hsd3b4, Hsd3b5, Idi1, Ifit3, Ly6d, Mup1, Mup3, Or2l13, Saa1, Saa2, Saa3, Slc22a7, Slco1a1, Usp18 (PMID 17086191)
- Adgre1, Ccl2, Cxcl10, Il6, Rela (PMID 23503329)
- Agpat2, Dgat2, Lpin1, Mlxipl, Pck1 (PMID 28842503)
- Apoc3, CCL21, Gkn1, Gzmb (PMID 18457598)
- Ace, Agtr1a, Atp1b1 (PMID 27260466)
- Ppargc1a, Prdm16, Ucp1 (PMID 27805061)
- Cebpa, Dgat1 (PMID 32023857)
- Crtc2, G6pc1 (PMID 26064446)
- Napepld, Nfe2l2 (PMID 32148030)
- Acaca (PMID 20110567)
- Esr1 (PMID 33254826)
- Slc2a4 (PMID 30468867)
- Tfeb (PMID 29650965)

The compound results in increased expression of protein:
- Apex1, Asl, Bhmt, Fabp2, Faf1, Fas, Glod4, Gsdmd, Gstp1, Insr, Lrp1, Manf, Me1, Plin4, Plin5, Ppm1k, Rock1, Slc27a5, Sorbs1, Vnn1 (PMID 36234935)
- Acsl1, Aldh3a2, Apoe, Cpt1a, Cyp2b10, Ephx1, Fabp1, Fabp4, Gclc, Gstm3, Hmgcs1, Slc27a2, Slco1a1, Sod1 (PMID 32979393)
- Nlrp3, Nos2, Ptgs2, Pycard, Txnip (PMID 24795233)
- Ager, Ccn2, Ralbp1, Tgfb1 (PMID 23821548)
- Bax, Dnm1l, Fis1, Map3k5 (PMID 34678374)
- Cyp7a1, Ocln, Ppara, Tjp1 (PMID 35390440)
- Acta2, Ccl2, F2 (PMID 22841818)
- Actn1, Cyp4a14, Slc27a4 (PMID 25016146)
- Alb, Havcr1, Timp1 (PMID 31454063)
- Cd36, Cebpa, Fasn (PMID 22447684)
- Cnr1, G6pc1, Pck1 (PMID 26847930)
- Ctnnb1, Myd88, Wnt1 (PMID 38006352)
- Cybb, Icam1, Vcam1 (PMID 27107694)
- Fgf15, Nr0b2, Nr1h4 (PMID 29382564)
- Lepr, Mmp13, Socs3 (PMID 31881177)
- Adgre1, Ccr2 (PMID 33779332)
- Adipoq, Retn (PMID 23618531)
- Atf6, Ephx2 (PMID 23576437)
- Bdnf, Pdk4 (PMID 35679966)
- Casp3, Ddit3 (PMID 26655953)
- Cd68, Srebf1 (PMID 20513351)
- Cxcl1, Il1a (PMID 34533252)
- Cyp1a2, Cyp2e1 (PMID 23358370)
- Fshb, Fshr (PMID 31747621)
- Ifng, Igf1 (PMID 29197120)
- Il6, Tnf (PMID 20132043)
- INS, Lep (PMID 12554792)
- Mettl3, Ythdf2 (PMID 36084736)
- Pecam1, Sele (PMID 30809151)
- Sqstm1, Xbp1 (PMID 32283200)
- Abcg8 (PMID 34902249)
- Apob (PMID 29571893)
- Bace1 (PMID 37009739)
- Cat (PMID 30912652)
- Col1a1 (PMID 34875320)
- Cyp2a5 (PMID 28555106)
- Endog (PMID 35798905)
- Esr1 (PMID 23756648)
- Esrrg (PMID 30019168)
- Fcgr4 (PMID 21611899)
- Fgf21 (PMID 28554169)
- Fn1 (PMID 31238026)
- Fos (PMID 27071101)
- Gfap (PMID 33254826)
- Got1 (PMID 38103844)
- Gpt (PMID 21719015)
- Gsk3b (PMID 30826251)
- Hmgb1 (PMID 26293846)
- Hspa5 (PMID 23038002)
- Il10 (PMID 30745416)
- Il1b (PMID 24508291)
- Ins1 (PMID 19682478)
- Ins2 (PMID 29650965)
- Keap1 (PMID 36905866)
- Lbp (PMID 32148030)
- Mpo (PMID 32759940)
- Mtor (PMID 24025686)
- Nox4 (PMID 25724490)
- Plin2 (PMID 16282640)
- Pparg (PMID 28283972)
- Ptpn1 (PMID 22509299)
- Rela (PMID 33421258)
- Rhbdf2 (PMID 32768577)
- Scd1 (PMID 29414781)
- Serpine1 (PMID 30382123)
- Sod2 (PMID 24475187)
- Stat3 (PMID 27417254)
- Tlr4 (PMID 32735172)
- Trim63 (PMID 25614714)
- Tshb (PMID 27260466)
- Ucp3 (PMID 10909982)
- Vegfa (PMID 26680107)
- Wnt3a (PMID 28242765)
- Zfp57 (PMID 36375515)

The compound results in decreased expression of protein:
- Acaa1a, Acaa1b, Apoa2, Apoa4, Asgr1, Casp3, Cpt1a, Cyp7a1, Ddc, Dnm1l, Eci1, Eci2, Emc1, Ephx1, Fabp5, Fadd, Gk, Gulo, Mif, Nampt, Ndufs8, Optn, Pck1, Ptk2b, Rps10, Sec61b, Cdc50a, Ugt2a3, Vamp8, Yap1 (PMID 36234935)
- Atg5, Atg7, Becn1, Gclc, Gclm, Hmox1 (PMID 36905866)
- Cdh5, Ocln, Tjp1, Tjp2 (PMID 26293846)
- Fth1, Ftl1, Hspa5, Ncoa4 (PMID 32283200)
- Acly, Acss2, Fasn (PMID 28077572)
- Bcl2, Mfn2, Prdx3 (PMID 34678374)
- Ddx4, Stra8, Sycp3 (PMID 36084736)
- Irs1, Pik3r1, Ppara (PMID 20513351)
- Irs2, Pink1, Prkn (PMID 36592823)
- Map1lc3b, Sdha, Sqstm1 (PMID 26655953)
- Nr1h2, Nr1h3, Nr1h4 (PMID 31421115)
- Ppargc1a, Sod1, Ucp2 (PMID 25549548)
- Abcg5, Pon1 (PMID 22447684)
- Adrb3, Nfkbia (PMID 25637688)
- Arc, Grin1 (PMID 18503570)
- B2m, Il18 (PMID 19680557)
- Cat, Pcna (PMID 34998821)
- Cidea, Ucp1 (PMID 32148030)
- mt-Co1, Vdac1 (PMID 21285402)
- Ctsd, Lamp1 (PMID 35755273)
- Endog, Sirt6 (PMID 35798905)
- Foxp3, Tgfb1 (PMID 34742682)
- Fshb, Lhb (PMID 37952698)
- Gcg, Ghrl (PMID 30382123)
- Lipe, Pnpla2 (PMID 38006352)
- Mt1, Nqo1 (PMID 27370414)
- Pdp1, Sdhb (PMID 35679966)
- Abcb11 (PMID 28673684)
- Abcg1 (PMID 34902249)
- Adipoq (PMID 20110567)
- Akt1 (PMID 26847930)
- Alb (PMID 28593471)
- Apcdd1 (PMID 28242765)
- Apoa1 (PMID 29571893)
- Atp2a2 (PMID 29414781)
- Bdnf (PMID 27417254)
- Cyp3a11 (PMID 31132328)
- CYP3A2 (PMID 23358370)
- Dppa3 (PMID 29459681)
- Esr2 (PMID 26408789)
- Fndc5 (PMID 36375515)
- Hnf1b (PMID 32623698)
- Il10 (PMID 32949586)
- Nfe2l2 (PMID 30713255)
- Pomc (PMID 27071101)
- Ppard (PMID 30213948)
- Pparg (PMID 29197120)
- Ppp1r15a (PMID 23576437)
- Sesn2 (PMID 23651738)
- Sirt1 (PMID 24025686)
- Slc2a4 (PMID 25541407)
- Slco1a1 (PMID 25016146)
- Tert (PMID 39265716)

The compound results in increased phosphorylation of protein:
- Mapk1, Mapk10, Mapk3, Mapk8, Mapk9 (PMID 22198281)
- Eif2ak3, Eif2s1, Ern1 (PMID 23576437)
- Eif4ebp1, Rps6, Rps6kb1 (PMID 35755273)
- Jak2, Stat3 (PMID 31881177)
- Jun, Rela (PMID 32768577)
- Cebpb (PMID 30409764)
- Ikbkb (PMID 24795233)
- Lipe (PMID 31299271)
- Nfkbia (PMID 30213948)
- Ntrk2 (PMID 35863473)
- Pdha1 (PMID 35679966)
- Smad3 (PMID 38006352)
- Stk11 (PMID 31421115)
- Tfeb (PMID 29650965)

The compound results in decreased phosphorylation of protein:
- Foxo1, Irs2 (PMID 26847930)
- Acaca (PMID 19297423)
- Akt1 (PMID 20513351)
- Grin2a (PMID 18503570)
- Gsk3b (PMID 32283200)
- Insr (PMID 30165350)
- Irs1 (PMID 22198281)
- Jak2 (PMID 27417254)
- Lipe (PMID 28556482)
- Ntrk2 (PMID 35863473)
- Prkaa1 (PMID 21971952)
- Prkaa2 (PMID 38006352)
- Ptk2 (PMID 28031460)
- Stk11 (PMID 26400185)
- Th (PMID 25637688)

The compound results in increased activity of protein:
- Ache, Bche, Mgll (PMID 29935250)
- Fasn, G6pdx (PMID 29653099)
- Got1, Gpt (PMID 24484068)
- Akt1 (PMID 23821548)
- Casp1 (PMID 24508291)
- Casp3 (PMID 20418481)
- Cyp2e1 (PMID 24661945)
- Cyp2s1 (PMID 29688711)
- Parp1 (PMID 30165350)
- Ppara (PMID 16357043)
- Smpd1 (PMID 26980705)

The compound affects the expression of protein:
- Acaca, Cebpa, Cebpb, Fas, Pparg (PMID 32023857)
- Ccnd1, Ccne1 (PMID 30826251)
- Cat (PMID 31472226)
- Ccl22 (PMID 19680557)
- Cyp2e1 (PMID 23358370)
- Hmox1 (PMID 24017971)
- Ntn1 (PMID 30910812)

The compound results in decreased activity of protein:
- Cyp1a2, Cyp2c29, Cyp2c70, Cyp3a11, Cyp3a25 (PMID 29688711)
- Cat, Sod1, Sod2 (PMID 20513351)
- Abcc2 (PMID 39426530)
- Gsr (PMID 26680107)
- Sirt1 (PMID 25943029)

The compound results in increased secretion of protein:
- Ccl2, Tnf (PMID 30213948)
- Cxcl1, Serpine1 (PMID 31774537)
- Ins1, Lep (PMID 19030233)
- INS (PMID 30468867)

The compound results in increased expression of protein modified form:
- Casp3, Mapk8, Mapk9, Parp1 (PMID 34678374)
- Srebf1 (PMID 29414781)
- Xbp1 (PMID 23576437)

The compound results in decreased secretion of protein:
- Adipoq, Fgf21 (PMID 29414781)
- Azgp1 (PMID 35565866)
- Il25 (PMID 35509122)
- Ins1 (PMID 29755549)

The compound affects the phosphorylation of protein:
- Akt1, Mapk14, Prkaa1 (PMID 28899902)
- Jak2, Stat3 (PMID 32023857)

The compound results in increased expression of:
- Arg1, Nos2 (PMID 30910812)
- Il6, Tnf (PMID 24629563)
- Dusp8 (PMID 32780722)

The compound results in decreased expression of:
- Abcc2 (PMID 22521610)
- Mir345 (PMID 36126797)
- Nfe2l2 (PMID 27311796)

The compound affects the localization of protein:
- Nfe2l2 (PMID 28555106)
- Nlrp3 (PMID 26980705)
- Rela (PMID 30213948)

The compound affects the activity of protein:
- Ace (PMID 27260466)
- Gpt (PMID 27311796)

The compound deficiency results in decreased expression of mRNA:
- Acot1 (PMID 10787442)
- Acot2 (PMID 11330065)

The compound affects the susceptibility to protein:
- Ins1 (PMID 35679966)
- Sirt6 (PMID 35798905)

The compound results in decreased susceptibility to protein:
- Ins1 (PMID 32949586)
- Lep (PMID 27417254)

The compound results in increased metabolism of protein:
- Insr, Irs1 (PMID 19682478)

The compound results in decreased localization of protein:
- Nr1i2 (PMID 23358370)
- Tfeb (PMID 35755273)

The compound results in increased cleavage of protein:
- Casp3 (PMID 34998821)

The compound affects the expression of:
- Krt23 (PMID 27036855)

The compound results in increased methylation of promoter:
- Lep (PMID 24316659)

The compound results in increased lipidation of protein:
- Map1lc3b (PMID 36905866)

The compound results in increased degradation of protein:
- Nfkbia (PMID 24795233)

The compound results in decreased secretion of protein modified form:
- Pomc (PMID 27071101)

The compound affects the methylation of promoter:
- Ppara (PMID 24316659)

The compound affects the splicing of mRNA:
- Xbp1 (PMID 23106379)

The compound results in increased expression of mRNA alternative form:
- Xbp1 (PMID 29414781)

The compound results in increased splicing of mRNA:
- Xbp1 (PMID 30253173)

Interactions in context:
- Diethylhexyl Phthalate inhibits the reaction [[Streptozocin co-treated with the compound] results in increased expression of A2M mRNA] (PMID 33484791)
- [Streptozocin co-treated with the compound] results in increased expression of A2M mRNA (PMID 33484791)
- [the compound co-treated with Dietary Sucrose] results in decreased expression of AACS mRNA (PMID 28433925)
- [APOE affects the susceptibility to the compound] which affects the expression of ABCA1 protein (PMID 21908651)
- [Cholesterol co-treated with the compound] results in increased expression of ABCA1 mRNA (PMID 15694933)
- [Cholesterol deficiency co-treated with the compound] results in decreased expression of ABCA1 mRNA (PMID 18356535)
- [the compound co-treated with Lovastatin] affects the expression of ABCA1 mRNA (PMID 29852127)
- [Oligosaccharides co-treated with the compound] results in increased expression of ABCA1 mRNA (PMID 28549616)
- [Oligosaccharides co-treated with the compound] results in increased expression of ABCA1 protein (PMID 28549616)

Compound: Dietary Fats (MeSH D004041)
